MNXR205985: reaction in the MetaNetX namespace

Reaction: (9Z)-hexadecenoate + glycerophosphatidylethanolamine + H(+) = PE(0:0/16:1(9Z)) + H2O
Mass and charge balanced.
Compounds:
- (9Z)-hexadecenoate (MNXM1107900; chebi:32372), C16H29O2, charge -1, SMILES CCCCCC/C=C\CCCCCCCC(=O)[O-]
- glycerophosphatidylethanolamine (MNXM1364224; chebi:52330), C5H14NO6P, charge 0, SMILES NCCOP(=O)(O)OCC(O)CO
- H(+) (MNXM1; mnx:PROTON), H, charge 1, SMILES [H+]
- PE(0:0/16:1(9Z)) (MNXM1132942; chebi:145248), C21H42NO7P, charge 0, SMILES CCCCCC/C=C\CCCCCCCC(=O)O[C@H](CO)COP(=O)(O)OCCN
- H2O (WATER; mnx:WATER), H2O, charge 0, SMILES [H]O[H]

The same reaction in each source database:
- VMH LPLIPAL2E161: Water + 2-Acyl-sn-glycero-3-phosphoethanolamine (n-C16:1) => h + Hexadecenoate (n-C16:1) + sn-Glycero-3-phosphoethanolamine
